# small nucleolar RNA SNOR127
KEGG ortholog K28305
Symbol: SNOR127

Functional classification:
- KEGG Orthology (KO) > Brite Hierarchies > Protein families: genetic information processing > Ribosome biogenesis
- KEGG Orthology (KO) > Brite Hierarchies > RNA family > Non-coding RNAs
- Ribosome biogenesis > Related small nucleolar RNAs > Box C/D snoRNAs > SnoRNAs act as guides for 2'-O-ribose methylation
- Non-coding RNAs > Small nucleolar RNA

Genes in model organisms:
- Arabidopsis thaliana (thale cress): AT5G04425

References:
- Chen HM and Wu SH. Mining small RNA sequencing data: a new approach to identify small nucleolar RNAs in Arabidopsis. Nucleic Acids Res 37:e69 (2009) PMID:19357091
